Anatomy of brain-body communication
From thought to action: The organization of spinal projecting neurons. Carla C. Winter, et al. Cell Rep. 2025 Aug 26;44(8). PMC12410837, F1

The brain commands the body via three primary routes. Left: the hypothalamic-pituitary-peripheral gland axis is a neuroendocrine system that allows the brain to directly influence, and be influenced by, peripheral targets. The hypothalamus, a part of the central nervous system, produces and releases hormones (e.g., CRH and TRH) into the pituitary portal circulation, which stimulate the release of hormones (e.g., ACTH and TSH) from the anterior pituitary gland. Anterior pituitary hormones are released into the systemic circulation and travel through the body’s circulation to impact distant organs (e.g., adrenal and thyroid). The hormones (e.g., cortisol and thyroid hormones) released by the peripheral glands can influence the hypothalamus and pituitary, creating a feedback loop that maintains appropriate hormone balances via bi-directional communication between the brain and the body. Arrows represent stimulation, and lines terminating in a vertical bar represent feedback inhibition. Right: the brain also directly influences bodily functions via the efferent somatic and autonomic motor pathways. The somatic motor pathway relays command signals from the brain to skeletal muscle. Here, spinal projecting neurons relay information from the brain, either via mono-synaptic or poly-synaptic connections, to somatic motor neurons throughout the spinal cord. The somatic motor neurons then relay cholinergic commands to peripheral skeletal muscle targets. The autonomic nervous system is broadly divided into two main pathways: the sympathetic and parasympathetic systems, which govern ‘‘fight or flight’’ or ‘‘rest and digest’’ bodily functions, respectively. The sympathetic nervous system is controlled by descending commands from spinal projecting neurons, which innervate SPGNs in the thoracolumbar spinal cord. These SPGNs send short cholinergic axons to synapse onto the sympathetic ganglia close to the central nervous system. The post-ganglionic neurons send long noradrenergic axons to peripheral targets. Some SPGNs directly innervate the adrenal medulla. The parasympathetic nervous system is controlled by descending signals that innervate PSPGNs in the brainstem or the sacral spinal cord. Both the brainstem and sacral PSPGNs send cholinergic axons to synapse with post-ganglionic neurons located in the ganglia close to their target organs, which in turn release ACh to modulate the function of the target organs. PSPGNs residing in the brainstem command peripheral targets via the motor component of the vagus nerve. CRH, corticotrophin releasing hormone; TRH, thyroid releasing hormone; ACTH adrenocorticotrophic hormone; TSH, thyroid-stimulating hormone; ACh, acetylcholine; Epi, epinephrine; Norepi, norepinephrine; SPGN, sympathetic preganglionic neuron; PSPGN, parasympathetic preganglionic neuron

Possible Mus musculus genes, matched automatically to the figure's text: Crh, Trh, epi
